MNXR184207: methyltransferase cap2

Reaction: m7G5-pppRm-Rm-mRNAs + S-adenosyl-L-homocysteine + H(+) = m7G5-pppRm-R-mRNAs + S-adenosyl-L-methionine
Mass and charge balanced.
Compounds:
- m7G5-pppRm-Rm-mRNAs (MNXM1101099; seedM:cpd36852), C23H33N5O26P5*3, charge -4, SMILES [*]OP(=O)([O-])O[C@H]1[C@@H](OC)[C@H]([*])O[C@@H]1COP(=O)([O-])O[C@H]1[C@@H](OC)[C@H]([*])O[C@@H]1COP(=O)([O-])OP(=O)([O-])OP(=O)([O-])OC[C@H]1O[C@@H]([N+]2=CN(C)C3=C2N=C(N)NC3=O)[C@H](O)[C@@H]1O
- S-adenosyl-L-homocysteine (MNXM1102167; chebi:57856), C14H20N6O5S, charge 0, SMILES NC1=NC=NC2=C1N=CN2[C@@H]1O[C@H](CSCC[C@H]([NH3+])C(=O)[O-])[C@@H](O)[C@H]1O
- H(+) (MNXM1; mnx:PROTON), H, charge 1, SMILES [H+]
- m7G5-pppRm-R-mRNAs (MNXM1101116; seedM:cpd36914), C22H31N5O26P5*3, charge -4, SMILES [*]OP(=O)([O-])O[C@H]1[C@@H](O)[C@H]([*])O[C@@H]1COP(=O)([O-])O[C@H]1[C@@H](OC)[C@H]([*])O[C@@H]1COP(=O)([O-])OP(=O)([O-])OP(=O)([O-])OC[C@H]1O[C@@H]([N+]2=CN(C)C3=C2N=C(N)NC3=O)[C@H](O)[C@@H]1O
- S-adenosyl-L-methionine (MNXM1363767; chebi:59789), C15H23N6O5S, charge 1, SMILES C[S+](CC[C@H]([NH3+])C(=O)[O-])C[C@H]1O[C@@H](N2C=NC3=C2N=CN=C3N)[C@H](O)[C@@H]1O
EC numbers: 2.1.1.296 (methyltransferase cap2)

The same reaction in each source database:
- ModelSEED rxn41709: S-Adenosyl-L-methionine + m7G5-pppRm-R-mRNAs = S-Adenosyl-homocysteine + H+ + m7G5-pppRm-Rm-mRNAs
